Pathway: tricarboxylic acid cycle
Organism: Cronobacter sakazakii (strain ATCC BAA-894) (Enterobacter sakazakii)

Class: Carbohydrate metabolism

Sub-pathway: oxaloacetate from (S)-malate (quinone route)
Step 1 of 1: Probable malate:quinone oxidoreductase, gene mqo (ESA_03816), UniProt A7MNG1, EC 1.1.5.4
  (S)-malate + a quinone = a quinol + oxaloacetate [RHEA:46012]
  Cofactors: FAD
  Evidence for the pathway: by sequence model

Sub-pathway: succinate from succinyl-CoA (ligase route)
Step 1 of 1: Succinate--CoA ligase [ADP-forming] subunit beta, gene sucC (ESA_02620), UniProt A7MQX5, EC 6.2.1.5
  succinyl-CoA + ADP + phosphate => succinate + ATP + CoA [RHEA:17661]
  succinyl-CoA + GDP + phosphate => GTP + succinate + CoA [RHEA:22120]
  Cofactors: Mg(2+)
  Evidence for the pathway: by sequence model
